TCEAL9 (WW domain binding protein 5)
Signalling relations curated in SPIKE. Organism: Homo sapiens.

- Interacts with: ENTR1 (IP) [PMID 17353931]; RPL31 (IP) [PMID 17353931]; KDELR1 (Y2H) [PMID 17145710, 17353931]; USP11 (Y2H) [PMID 17145710, 17353931]; PIP (Y2H) [PMID 17145710, 17353931]